Target: DZIP3
Organism: Homo sapiens
Identifier: Q86Y13
Protein name: E3 ubiquitin-protein ligase DZIP3

Regulation collected from pathway and interaction resources:
BIRC6+RPS27A complex activates DZIP3 [SIGNOR; PMID 34199813]
BIRC6+UBA52 complex activates DZIP3 [SIGNOR; PMID 34199813]
BIRC6+UBB complex activates DZIP3 [SIGNOR; PMID 34199813]
BIRC6+UBC complex activates DZIP3 [SIGNOR; PMID 34199813]
GPS2+HDAC3+NCOR1+TBL1XR1+TBL1Y complex activates DZIP3 [SPIKE; PMID 18206970]
RPS27A+UBE2A complex activates DZIP3 [SIGNOR; PMID 34199813]
RPS27A+UBE2B complex activates DZIP3 [SIGNOR; PMID 34199813]
RPS27A+UBE2C complex activates DZIP3 [SIGNOR; PMID 34199813]
RPS27A+UBE2D1 complex activates DZIP3 [SIGNOR; PMID 34199813]
RPS27A+UBE2D2 complex activates DZIP3 [SIGNOR; PMID 34199813]
RPS27A+UBE2D3 complex activates DZIP3 [SIGNOR; PMID 34199813]
RPS27A+UBE2D4 complex activates DZIP3 [SIGNOR; PMID 34199813]
RPS27A+UBE2E1 complex activates DZIP3 [SIGNOR; PMID 34199813]
RPS27A+UBE2E2 complex activates DZIP3 [SIGNOR; PMID 34199813]
RPS27A+UBE2E3 complex activates DZIP3 [SIGNOR; PMID 34199813]
RPS27A+UBE2G1 complex activates DZIP3 [SIGNOR; PMID 34199813]
RPS27A+UBE2G2 complex activates DZIP3 [SIGNOR; PMID 34199813]
RPS27A+UBE2H complex activates DZIP3 [SIGNOR; PMID 34199813]
RPS27A+UBE2I complex activates DZIP3 [SIGNOR; PMID 34199813]
RPS27A+UBE2J1 complex activates DZIP3 [SIGNOR; PMID 34199813]
RPS27A+UBE2J2 complex activates DZIP3 [SIGNOR; PMID 34199813]
RPS27A+UBE2K complex activates DZIP3 [SIGNOR; PMID 34199813]
RPS27A+UBE2L3 complex activates DZIP3 [SIGNOR; PMID 34199813]
RPS27A+UBE2L5 complex activates DZIP3 [SIGNOR; PMID 34199813]
RPS27A+UBE2L6 complex activates DZIP3 [SIGNOR; PMID 34199813]
RPS27A+UBE2M complex activates DZIP3 [SIGNOR; PMID 34199813]
RPS27A+UBE2N complex activates DZIP3 [SIGNOR; PMID 34199813]
RPS27A+UBE2NL complex activates DZIP3 [SIGNOR; PMID 34199813]
RPS27A+UBE2Q1 complex activates DZIP3 [SIGNOR; PMID 34199813]
RPS27A+UBE2Q2 complex activates DZIP3 [SIGNOR; PMID 34199813]
RPS27A+UBE2R2 complex activates DZIP3 [SIGNOR; PMID 34199813]
RPS27A+UBE2S complex activates DZIP3 [SIGNOR; PMID 34199813]
RPS27A+UBE2T complex activates DZIP3 [SIGNOR; PMID 34199813]
RPS27A+UBE2U complex activates DZIP3 [SIGNOR; PMID 34199813]
RPS27A+UBE2V1 complex activates DZIP3 [SIGNOR; PMID 34199813]
RPS27A+UBE2V2 complex activates DZIP3 [SIGNOR; PMID 34199813]
RPS27A+UBE2W complex activates DZIP3 [SIGNOR; PMID 34199813]
RPS27A+UBE2Z complex activates DZIP3 [SIGNOR; PMID 34199813]
UBA52+UBE2A complex activates DZIP3 [SIGNOR; PMID 34199813]
UBA52+UBE2B complex activates DZIP3 [SIGNOR; PMID 34199813]
UBA52+UBE2C complex activates DZIP3 [SIGNOR; PMID 34199813]
UBA52+UBE2D1 complex activates DZIP3 [SIGNOR; PMID 34199813]
UBA52+UBE2D2 complex activates DZIP3 [SIGNOR; PMID 34199813]
UBA52+UBE2D3 complex activates DZIP3 [SIGNOR; PMID 34199813]
UBA52+UBE2D4 complex activates DZIP3 [SIGNOR; PMID 34199813]
UBA52+UBE2E1 complex activates DZIP3 [SIGNOR; PMID 34199813]
UBA52+UBE2E2 complex activates DZIP3 [SIGNOR; PMID 34199813]
UBA52+UBE2E3 complex activates DZIP3 [SIGNOR; PMID 34199813]
UBA52+UBE2G1 complex activates DZIP3 [SIGNOR; PMID 34199813]
UBA52+UBE2G2 complex activates DZIP3 [SIGNOR; PMID 34199813]
UBA52+UBE2H complex activates DZIP3 [SIGNOR; PMID 34199813]
UBA52+UBE2I complex activates DZIP3 [SIGNOR; PMID 34199813]
UBA52+UBE2J1 complex activates DZIP3 [SIGNOR; PMID 34199813]
UBA52+UBE2J2 complex activates DZIP3 [SIGNOR; PMID 34199813]
UBA52+UBE2K complex activates DZIP3 [SIGNOR; PMID 34199813]
UBA52+UBE2L3 complex activates DZIP3 [SIGNOR; PMID 34199813]
UBA52+UBE2L5 complex activates DZIP3 [SIGNOR; PMID 34199813]
UBA52+UBE2L6 complex activates DZIP3 [SIGNOR; PMID 34199813]
UBA52+UBE2M complex activates DZIP3 [SIGNOR; PMID 34199813]
UBA52+UBE2N complex activates DZIP3 [SIGNOR; PMID 34199813]
UBA52+UBE2NL complex activates DZIP3 [SIGNOR; PMID 34199813]
UBA52+UBE2Q1 complex activates DZIP3 [SIGNOR; PMID 34199813]
UBA52+UBE2Q2 complex activates DZIP3 [SIGNOR; PMID 34199813]
UBA52+UBE2R2 complex activates DZIP3 [SIGNOR; PMID 34199813]
UBA52+UBE2S complex activates DZIP3 [SIGNOR; PMID 34199813]
UBA52+UBE2T complex activates DZIP3 [SIGNOR; PMID 34199813]
UBA52+UBE2U complex activates DZIP3 [SIGNOR; PMID 34199813]
UBA52+UBE2V1 complex activates DZIP3 [SIGNOR; PMID 34199813]
UBA52+UBE2V2 complex activates DZIP3 [SIGNOR; PMID 34199813]
UBA52+UBE2W complex activates DZIP3 [SIGNOR; PMID 34199813]
UBA52+UBE2Z complex activates DZIP3 [SIGNOR; PMID 34199813]
UBB+UBE2A complex activates DZIP3 [SIGNOR; PMID 34199813]
UBB+UBE2B complex activates DZIP3 [SIGNOR; PMID 34199813]
UBB+UBE2C complex activates DZIP3 [SIGNOR; PMID 34199813]
UBB+UBE2D1 complex activates DZIP3 [SIGNOR; PMID 34199813]
UBB+UBE2D2 complex activates DZIP3 [SIGNOR; PMID 34199813]
UBB+UBE2D3 complex activates DZIP3 [SIGNOR; PMID 34199813]
UBB+UBE2D4 complex activates DZIP3 [SIGNOR; PMID 34199813]
UBB+UBE2E1 complex activates DZIP3 [SIGNOR; PMID 34199813]
UBB+UBE2E2 complex activates DZIP3 [SIGNOR; PMID 34199813]
UBB+UBE2E3 complex activates DZIP3 [SIGNOR; PMID 34199813]
UBB+UBE2G1 complex activates DZIP3 [SIGNOR; PMID 34199813]
UBB+UBE2G2 complex activates DZIP3 [SIGNOR; PMID 34199813]
UBB+UBE2H complex activates DZIP3 [SIGNOR; PMID 34199813]
UBB+UBE2I complex activates DZIP3 [SIGNOR; PMID 34199813]
UBB+UBE2J1 complex activates DZIP3 [SIGNOR; PMID 34199813]
UBB+UBE2J2 complex activates DZIP3 [SIGNOR; PMID 34199813]
UBB+UBE2K complex activates DZIP3 [SIGNOR; PMID 34199813]
UBB+UBE2L3 complex activates DZIP3 [SIGNOR; PMID 34199813]
UBB+UBE2L5 complex activates DZIP3 [SIGNOR; PMID 34199813]
UBB+UBE2L6 complex activates DZIP3 [SIGNOR; PMID 34199813]
UBB+UBE2M complex activates DZIP3 [SIGNOR; PMID 34199813]
UBB+UBE2N complex activates DZIP3 [SIGNOR; PMID 34199813]
UBB+UBE2NL complex activates DZIP3 [SIGNOR; PMID 34199813]
UBB+UBE2Q1 complex activates DZIP3 [SIGNOR; PMID 34199813]
UBB+UBE2Q2 complex activates DZIP3 [SIGNOR; PMID 34199813]
UBB+UBE2R2 complex activates DZIP3 [SIGNOR; PMID 34199813]
UBB+UBE2S complex activates DZIP3 [SIGNOR; PMID 34199813]
UBB+UBE2T complex activates DZIP3 [SIGNOR; PMID 34199813]
UBB+UBE2U complex activates DZIP3 [SIGNOR; PMID 34199813]
UBB+UBE2V1 complex activates DZIP3 [SIGNOR; PMID 34199813]
UBB+UBE2V2 complex activates DZIP3 [SIGNOR; PMID 34199813]
UBB+UBE2W complex activates DZIP3 [SIGNOR; PMID 34199813]
UBB+UBE2Z complex activates DZIP3 [SIGNOR; PMID 34199813]
UBC+UBE2A complex activates DZIP3 [SIGNOR; PMID 34199813]
UBC+UBE2B complex activates DZIP3 [SIGNOR; PMID 34199813]
UBC+UBE2C complex activates DZIP3 [SIGNOR; PMID 34199813]
UBC+UBE2D1 complex activates DZIP3 [SIGNOR; PMID 34199813]
UBC+UBE2D2 complex activates DZIP3 [SIGNOR; PMID 34199813]
UBC+UBE2D3 complex activates DZIP3 [SIGNOR; PMID 34199813]
UBC+UBE2D4 complex activates DZIP3 [SIGNOR; PMID 34199813]
UBC+UBE2E1 complex activates DZIP3 [SIGNOR; PMID 34199813]
UBC+UBE2E2 complex activates DZIP3 [SIGNOR; PMID 34199813]
UBC+UBE2E3 complex activates DZIP3 [SIGNOR; PMID 34199813]
UBC+UBE2G1 complex activates DZIP3 [SIGNOR; PMID 34199813]
UBC+UBE2G2 complex activates DZIP3 [SIGNOR; PMID 34199813]
UBC+UBE2H complex activates DZIP3 [SIGNOR; PMID 34199813]
UBC+UBE2I complex activates DZIP3 [SIGNOR; PMID 34199813]
UBC+UBE2J1 complex activates DZIP3 [SIGNOR; PMID 34199813]
UBC+UBE2J2 complex activates DZIP3 [SIGNOR; PMID 34199813]
UBC+UBE2K complex activates DZIP3 [SIGNOR; PMID 34199813]
UBC+UBE2L3 complex activates DZIP3 [SIGNOR; PMID 34199813]
UBC+UBE2L5 complex activates DZIP3 [SIGNOR; PMID 34199813]
UBC+UBE2L6 complex activates DZIP3 [SIGNOR; PMID 34199813]
UBC+UBE2M complex activates DZIP3 [SIGNOR; PMID 34199813]
UBC+UBE2N complex activates DZIP3 [SIGNOR; PMID 34199813]
UBC+UBE2NL complex activates DZIP3 [SIGNOR; PMID 34199813]
UBC+UBE2Q1 complex activates DZIP3 [SIGNOR; PMID 34199813]
UBC+UBE2Q2 complex activates DZIP3 [SIGNOR; PMID 34199813]
UBC+UBE2R2 complex activates DZIP3 [SIGNOR; PMID 34199813]
UBC+UBE2S complex activates DZIP3 [SIGNOR; PMID 34199813]
UBC+UBE2T complex activates DZIP3 [SIGNOR; PMID 34199813]
UBC+UBE2U complex activates DZIP3 [SIGNOR; PMID 34199813]
UBC+UBE2V1 complex activates DZIP3 [SIGNOR; PMID 34199813]
UBC+UBE2V2 complex activates DZIP3 [SIGNOR; PMID 34199813]
UBC+UBE2W complex activates DZIP3 [SIGNOR; PMID 34199813]
UBC+UBE2Z complex activates DZIP3 [SIGNOR; PMID 34199813]
FOXP3 (Forkhead box protein P3) regulates transcription of DZIP3 [HTRIdb; PMID 20554955]
Binding partners, no direction known: BECN1 [SPIKE; PMID 20562859]; DAZ1 [HPRD, SPIKE; PMID 12511597]; DZIP3 [HINT, HPRD; PMID 12538761, 18206970]; HNRNPF [HuRI, IntAct; PMID 25416956, 32296183]; HNRNPUL1 [HuRI, IntAct; PMID 25416956, 29892012, 32296183]; UBE2D1 [HINT, Lit-BM-17, SPIKE; PMID 12538761, 19549727]; UBE2D2 [HINT, Lit-BM-17, SPIKE; PMID 18206970, 19549727]

Intercellular roles and location: intracellular